# 3-epi-6-deoxocathasterone 23-monooxygenase
KEGG ortholog K12638
Symbol: CYP90D1
EC: 1.14.14.147

[Reactions catalysed]
  Cathasterone + Oxygen + Reduced acceptor <=> Teasterone + H2O + Acceptor (R07431)
  6-Deoxocathasterone + Oxygen <=> 6-Deoxoteasterone + H2O (R07448)
  22alpha-Hydroxy-campesterol + [Reduced NADPH---hemoprotein reductase] + Oxygen <=> (22R,23R)-22,23-Dihydroxycampesterol + [Oxidized NADPH---hemoprotein reductase] + H2O (R07786)
  (22S)-22-Hydroxycampest-4-en-3-one + [Reduced NADPH---hemoprotein reductase] + Oxygen <=> (22R,23R)-22,23-Dihydroxy-campest-4-en-3-one + [Oxidized NADPH---hemoprotein reductase] + H2O (R07787)
  22alpha-Hydroxy-5alpha-campestan-3-one + [Reduced NADPH---hemoprotein reductase] + Oxygen <=> 3-Dehydro-6-deoxoteasterone + [Oxidized NADPH---hemoprotein reductase] + H2O (R07791)
  3-epi-6-Deoxocathasterone + [Reduced NADPH---hemoprotein reductase] + Oxygen <=> 6-Deoxotyphasterol + [Oxidized NADPH---hemoprotein reductase] + H2O (R07792)

[Pathways]
  Brassinosteroid biosynthesis (map00905)
  Metabolic pathways (map01100)
  Biosynthesis of secondary metabolites (map01110)

[Modules]
  Castasterone biosynthesis, plants, campesterol => castasterone (M00371)

[Functional classification]
  KEGG Orthology (KO) > Brite Hierarchies > Protein families: metabolism > Cytochrome P450
  Enzymes > 1. Oxidoreductases > 1.14  Acting on paired donors, with incorporation or reduction of molecular oxygen > 1.14.14  With reduced flavin or flavoprotein as one donor, and incorporation of one atom of oxygen into the other donor > 1.14.14.147  22alpha-hydroxysteroid 23-monooxygenase
  Cytochrome P450 > Cytochrome P450, plant type > CYP90 family

[Genes in model organisms]
  Arabidopsis thaliana (thale cress): CYP90D1

[References]
  Ohnishi T et al. C-23 hydroxylation by Arabidopsis CYP90C1 and CYP90D1 reveals a novel shortcut in brassinosteroid biosynthesis. Plant Cell 18:3275-88 (2006) doi:10.1105/tpc.106.045443
